Nr4a1 (nuclear receptor subfamily 4, group A, member 1)
Mus musculus, PhosphoSitePlus regulatory sites

Protein type: Apoptosis; DNA-binding; Nuclear receptor
UniProt: P12813

Modified sites with a known effect (5):
- S142 phosphorylation: GSPCSAPsPSTPNFQ | function: intracellular localization | process: transcription, altered | PMID 10878809
- S151 phosphorylation: STPNFQPsQLSPWDG | function: protein degradation; ubiquitination | note: regulates TNF-a mediated IL-6 production | PMID 30224829
- S344 phosphorylation: KEVVRTDsLKGRRGR | process: transcription, altered; signaling pathway regulation | note: regulates the Nur77? FGF21 pathway | PMID 35363898
- S354 phosphorylation: GRRGRLPsKPKQPPD | function: activity, inhibited | process: transcription, altered | PMID 16223362; 9322922
- K539 ubiquitylation: NRIASCLkEHMATVA | domain Hormone_recep | function: protein degradation | PMID 30224829; 33087562
